ULBP2-NKG2D mediated NK cell cytotoxicity on astrocytes during JCV infection (Human)
GO-CAM causal activity model. Organism: Homo sapiens.
Gene products: HCST, KLRK1, ULBP2

Activities in causal order:
1. receptor ligand activity, enabled by ULBP2 [direct assay: PMID 11777960]
   input: KLRK1 [PMID 11777960]
   occurs in: plasma membrane (part of astrocyte) [PMID 11239445]
   part of: natural killer cell mediated cytotoxicity [PMID 37774496]
   directly positively regulates (+) step 2 (KLRK1 signaling receptor activity) [direct assay: PMID 11777960]
2. signaling receptor activity, enabled by KLRK1 [direct assay: PMID 17562706]
   input: HCST [PMID 10426994]
   occurs in: plasma membrane [PMID 17562706]
   part of: natural killer cell mediated cytotoxicity [PMID 17562706]